Pathway figure: bFGF/AvB3 and VEGF/AvB5 signaling pathways
Paper: Differential αv integrin–mediated Ras-ERK signaling during two pathways of angiogenesis. John D. Hood, et al. J Cell Biol. 2003 Sep 1;162(5):933-943. PMC2172815, Figure 7

Caption: bFGF/αvβ3 and VEGF/αvβ5 signaling pathways. A summary of the signaling pathways outlined in this report as it relates to EC cell survival as recently described in . Evidence presented here reveals that bFGF/αvβ3 and VEGF/αvβ5 differentially activate Ras-Raf-ERK signaling. This, together with our recent work (), allows us to propose a model whereby each of these signaling pathways accounts for protection of EC from distinct mediators of apoptosis. The αvβ3 pathway promotes an ERK-independent survival mechanism preventing stress-mediated death based on Raf coupling to the mitochondria, whereas the αvβ5 pathway prevents receptor-mediated death in an ERK-dependent manner. In addition, ERK is likely playing a general role in both pathways of angiogenesis because it regulates gene transcription, cell cycle progression, and cell migration, which are critical to the growth and differentiation of new blood vessels.
